Organism: Homo sapiens
Source: CORUM
Cell line: HepG2 cells
Purification: chromatin immunoprecipitation assay
Reference: PMID 19141540

Subunits (3):
- CLOCK (clock circadian regulator): Circadian locomoter output cycles protein kaput
- NR3C1 (nuclear receptor subfamily 3 group C member 1): Glucocorticoid receptor
- BMAL1 (basic helix-loop-helix ARNT like 1): Basic helix-loop-helix ARNT-like protein 1

Complex: BMAL1-CLOCK-NR3C1 complex
The ligand dexamethasone strongly increases the interaction of NR3C1 (glucocorticoid receptor; GR) and CLOCK. CLOCK/BMAL1 acetylates GR at a cluster of lysine residues in its hinge region and represses GR-induced transcriptional activity by attenuating the association of GR to glucocorticoid response elements (GREs). Transactivation activity of the GR fluctuates in a reverse-phase circadian fashion, mirroring the mRNA expression of CLOCK/BMAL1.
Synonyms: BMAL1-CLOCK-GR complex
Functions: nucleus; regulation of DNA-templated transcription; circadian rhythm; cellular response to glucocorticoid stimulus
Drugs: Using luciferase reporter gene experiments in HeLa cells and HCT116 cells, it was shown that dexamethasone increases the activity of the BMAL1-CLOCK-NR3C1 complex (PMID: 19141540).
